Snu13 (MGI:MGI:893586)
GO-CAM causal activity model. Organism: Mus musculus.

Annotated activities:
- Snu13 acts causally upstream of or within single fertilization [PMID 9114055]
Other statements:
- Snu13 (located in plasma membrane) [PMID 9114055]